Ortholog: small subunit ribosomal protein S10
KEGG ortholog K02946
Symbol: RP-S10, MRPS10, rpsJ

Pathways
- Ribosome (map03010)

Functional classification
- KEGG Orthology (KO) > Brite Hierarchies > Protein families: genetic information processing > Ribosome
- Ribosome > Ribosomal proteins > Mitochondria/ Chloroplast > Small subunit
- Ribosome > Ribosomal proteins > Bacteria > Small subunit
- Ribosome > Ribosomal proteins > Archaea > Small subunit
- Ribosomal proteins [br01610.html] > Ribosomal proteins in prokaryotes and eukaryotes

Genes in model organisms
- Homo sapiens (human): MRPS10
- Mus musculus (house mouse): Mrps10
- Drosophila melanogaster (fruit fly): mRpS10
- Caenorhabditis elegans (nematode): mrps-10
- Saccharomyces cerevisiae (budding yeast): RSM10
- Arabidopsis thaliana (thale cress): AT3G13120, RPS10
- Escherichia coli K-12 MG1655: rpsJ
- Bacillus subtilis subsp. subtilis 168: rpsJ
- Rattus norvegicus (rat): Mrps10
- Danio rerio (zebrafish): mrps10
- Schizosaccharomyces pombe (fission yeast): rsm10
- Oryza sativa japonica (Japanese rice): 107281219, 4331942, 4352353
- Mycobacterium tuberculosis H37Rv: rpsJ
- Pseudomonas aeruginosa PAO1: rpsJ
- Synechocystis sp. PCC 6803: rps10

Cross-references
- COG: COG0051
- GO: 0005763 0022627
